EC 1.4.3.4: monoamine oxidase (BRENDA) (part 8 of 32)

Inhibitors (-) (continued):
- (E)-3-(4-methylbenzylidene)-7-(6-(1,2,3,4-tetrahydroacridin-9-ylamino)hexyloxy)chroman-4-one; Homo sapiens [Sun 2013]
- (E)-3-chlorocinnamic acid 2-oxo-2,3-dihydro-benzofuran-5-yl ester; Homo sapiens [Prins 2010]
- (E)-5-(3-chlorostyryl)isatin; Homo sapiens [Van der Walt 2009]
- (E)-5-(3-fluorostyryl)isatin; Homo sapiens [Van der Walt 2009]
- (E)-5-styrylisatin; Homo sapiens [Van der Walt 2009]
- (E)-6-styrylisatin; Homo sapiens [Van der Walt 2009]
- (E)-7-(6-(1,2,3,4-tetrahydroacridin-9-ylamino)hexyloxy)-3-(3,4,5-trimethoxybenzylidene)chroman-4-one; Homo sapiens [Sun 2013]
- (E)-7-(6-(6-chloro-1,2,3,4-tetrahydroacridin-9-ylamino)hexyloxy)-3-(4-methoxybenzylidene)chroman-4-one; Homo sapiens [Sun 2013]
- (E)-7-(8-(6-chloro-1,2,3,4-tetrahydroacridin-9-ylamino)hexyloxy)3-(4-methoxybenzylidene)chroman-4-one; Homo sapiens [Sun 2013]
- (E)-8-(2-furylethenyl)caffeine; Papio hamadryas [van den Berg 2007]
- (E)-8-(2-thienylethenyl)caffeine; Papio hamadryas [van den Berg 2007]
- (E)-8-(3,4-dichlorostyryl)caffeine; Papio hamadryas [van den Berg 2007]
- (E)-8-(3,5-ditrifluoromethylstyryl)caffeine; Papio hamadryas [van den Berg 2007]
- (E)-8-(3-bromostyryl)caffeine; Papio hamadryas [van den Berg 2007]
- (E)-8-(3-chlorostyryl)caffeine; Papio hamadryas [Vlok 2006]
- (E)-8-(3-chlorostyryl)caffeine (a specific reversible inhibitor of MAO-B); Homo sapiens [Van der Walt 2009]
- (E)-8-(3-chlorostyryl)caffeine (reversible MAO-B inhibitor, a dual-target-directed drug inhibiting MAO-B and antagonizing A2A receptors); Homo sapiens, Mus musculus [Petzer 2009]
- (E)-8-(3-methylstyryl)caffeine; Papio hamadryas [Vlok 2006]
- (E)-8-(3-trifluoromethylstyryl)caffeine; Papio hamadryas [Vlok 2006]
- (E)-8-(4-chlorostyryl)caffeine; Papio hamadryas [Vlok 2006]
- (E)-8-(4-fluorostyryl)caffeine; Papio hamadryas [Vlok 2006]
- (E)-8-(4-methylstyryl)caffeine; Papio hamadryas [Vlok 2006]
- (E)-8-(4-trifluoromethylstyryl)caffeine; Papio hamadryas [Vlok 2006]
- (E)-8-styrylcaffeine (reversible MAO-B inhibitor, a dual-target-directed drug inhibiting MAO-B and antagonizing A2A receptors); Homo sapiens, Mus musculus [Petzer 2009]
- (E)-cinnamic acid 2-oxo-2,3-dihydro-benzofuran-5-yl ester; Homo sapiens [Prins 2010]
- (E)-N-(prop-2-yn-1-yl)-1-(3,4,5-trimethoxyphenyl)methanimine; Homo sapiens [Jia 2010]
- (E)-N-(prop-2-yn-1-yl)-1-[4-(pyridin-2-yl)phenyl]methanimine; Homo sapiens [Jia 2010]
- (N-cyclopropyl-alpha-methylbenzylamine) (the inhibitor forms an adduct that allows reoxidation of the flavin on denaturation); Homo sapiens [Vintem 2005]
- (R)-2-[(2E)-2-(2-methylcyclohexylidene)hydrazinyl]-4-(4-nitrophenyl)-1,3-thiazole; Homo sapiens [Chimenti 2010a]
- (R)-4-(2,4-difluorophenyl)-2-[(2E)-2-(2-methylcyclohexylidene)hydrazinyl]-1,3-thiazole; Homo sapiens [Chimenti 2010a]
- (R)-4-(4-fluorophenyl)-2-[(2E)-2-(2-methylcyclohexylidene)hydrazinyl]-1,3-thiazole; Homo sapiens [Chimenti 2010a]
- (R)-4-[2-[(2E)-2-(2-methylcyclohexylidene)hydrazinyl]-1,3-thiazol-4-yl]benzonitrile; Homo sapiens [Chimenti 2010a]
- (R)-amphetamine (IC50 for soluble enzyme: 0.0311 mM, IC50 for immobilized enzyme: 0.0991 mM, monoamine oxidase A; IC50 for soluble enzyme: 0.246 mM, IC50 for immobilized enzyme: 4.03 mM, monoamine oxidase B); Homo sapiens [Markoglou 2004]
- (R)-deprenyl; Homo sapiens, Papio hamadryas [Rimoldi 2005]
- (R)-deprenyl (i.e. selegiline, a MAO-B inhibitor); Homo sapiens [Prins 2010]
- (R)-N-(alpha-cyclohexylethyl),N-methyl-1H-pyrrole-2-carboxamide; Bos taurus [La Regina 2007]
- (R)-N-(alpha-cyclohexylethyl)-1H-pyrrole-2-carboxamide; Bos taurus [La Regina 2007]
- (R)-N-(prop-2-yn-1-yl)-2,3-dihydro-1H-inden-1-amine (specific inhibitor of isoform MAO-B); Rattus norvegicus [Pisani 2013]
- (R,S)-amphetamine (IC50 for soluble enzyme: 0.0031 mM, IC50 for immobilized enzyme: 0.0244 mM, monoamine oxidase A; IC50 for soluble enzyme: 0.0625 mM, IC50 for immobilized enzyme: 3 mM, monoamine oxidase B); Homo sapiens [Markoglou 2004]
- (S)-2-[(2E)-2-(2-methylcyclohexylidene)hydrazinyl]-4-(4-nitrophenyl)-1,3-thiazole; Homo sapiens [Chimenti 2010a]
- (S)-4-(2,4-difluorophenyl)-2-[(2E)-2-(2-methylcyclohexylidene)hydrazinyl]-1,3-thiazole; Homo sapiens [Chimenti 2010a]
- (S)-4-(4-fluorophenyl)-2-[(2E)-2-(2-methylcyclohexylidene)hydrazinyl]-1,3-thiazole; Homo sapiens [Chimenti 2010a]
- (S)-4-[2-[(2E)-2-(2-methylcyclohexylidene)hydrazinyl]-1,3-thiazol-4-yl]benzonitrile; Homo sapiens [Chimenti 2010a]
- (S)-5-methoxymethyl-3-[6-(4,4,4-trifluorobutoxy)-benzo[d]isoxazol-3-yl]-oxazolidin-2-one (SL25.1188, inhibits MAO-B in the brain with 50% unspecific binding, overview); Papio sp. [Saba 2009]
- (Z)-3-fluoro-2-(4-methoxybenzyl)allylamine hydrochloride (i.e. LJP 1586. Potent, specific, and orally available inhibitor of SSAO activity is an effective anti-inflammatory compound in vivo; i.e. LJP 1586. Potent, specific, and orally available inhibitor of SSAO activity is an effective anti-inflammatory compound in vivo); Homo sapiens [ORourke 2008]
- 1,10 phenanthroline (weak inhibition); Bos taurus [Erwin 1967]
- 1,2,3,4-tetrahydroacridin-9-amine; Homo sapiens [Sun 2013]
- 1,3,7-trimethyl-8-([3-(trifluoromethyl)benzyl]oxy)-3,7-dihydro-1H-purine-2,6-dione; Homo sapiens, Papio anubis [Strydom 2010]
- 1,3,7-trimethyl-8-[(3-methylbenzyl)oxy]-3,7-dihydro-1H-purine-2,6-dione; Homo sapiens, Papio anubis [Strydom 2010]
- 1,3,7-trimethyl-8-[(E)-2-(3-thienyl)vinyl]-3,7-dihydro-1H-purine-2,6-dione; Papio hamadryas [van den Berg 2007]
- 1,3-dimethyl-5-nitro-1H-indazole; Homo sapiens [BRENDA reference 712076]
- 1,3-dimethyl-6-phenyl-1H-pteridine-2,4-dione; Papio sp. [Prins 2009]
- 1,3-diphenyl-4,5-dihydro-1H-pyrazole (IC50: 0.0098 mM, MAO-A; IC50: 0.2 mM, MAO-B); Bos taurus [Chimenti 2006b]
- 1,4-diphenyl-1,3-butadiene; Homo sapiens [Milczek 2011]
- 1,4-diphenyl-1,3-butadiene (the experimentally tested model compound is docked computationally to the active site of the MAO-B enzyme. The AutoDock 3.0.5 program is employed to perform automated molecular docking. The free energies of binding and inhibition constants (Ki) of the docked compounds are calculated by the Lamarckian Genetic Algorithm of AutoDock 3.0.5. Excellent to good correlations between the calculated and experimental Ki values are obtained); Homo sapiens [Toprakci 2005]
- 1,4-diphenyl-2-butene; Homo sapiens [Milczek 2008, Milczek 2011]
- 1,4-diphenyl-2-butene (a component of polystyrene plasticware); Homo sapiens [Edmondson 2009]
- 1,4-diphenyl-2-butene (inhibits by covalent binding to the flavin ring, reversible inhibitor of MAO-B); Homo sapiens [Binda 2003]
- 1,4-diphenyl-2-butene (monoamine oxidase B); Equus caballus, Homo sapiens, Rattus norvegicus [Hubalek 2005]
- 1-(1-methylhydrazino)-3-(phenylthio)propan-2-ol; Rattus norvegicus [Dunkel 2008]
- 1-(1-methylhydrazino)-3-[methyl(phenyl)amino]propan-2-ol; Rattus norvegicus [Dunkel 2008]
- 1-(1-naphthyl)-2-aminopropane; Rattus norvegicus [Vilches-Herrera 2009]
- 1-(2-naphthyl)-2-aminopropane; Rattus norvegicus [Vilches-Herrera 2009]
- 1-(3,5-diethoxypyridin-4-yl)methanamine dihydrochloride; Rattus norvegicus [Bertini 2005]
- 1-(4-(3-methoxyphenyl)thiazol-2-yl)-2-((1H-indol-3-yl)-methylene)-hydrazine; Homo sapiens [Chimenti 2010b]
- 1-(4-(3-methoxyphenyl)thiazol-2-yl)-2-(1-(coumarin-3-yl)-ethylidene)hydrazine; Homo sapiens [Chimenti 2010b]
- 1-(4-(3-methoxyphenyl)thiazol-2-yl)-2-(1-(furan-2-yl)ethylidene)-hydrazine; Homo sapiens [Chimenti 2010b]
- 1-(4-(3-methoxyphenyl)thiazol-2-yl)-2-(1-(naphthalen-2-yl)ethylidene)hydrazine; Homo sapiens [Chimenti 2010b]
- 1-(4-(3-methoxyphenyl)thiazol-2-yl)-2-(1-(pyridin-2-yl)-ethylidene)hydrazine; Homo sapiens [Chimenti 2010b]
- 1-(4-(3-methoxyphenyl)thiazol-2-yl)-2-(1-(pyridin-3-yl)-ethylidene)hydrazine; Homo sapiens [Chimenti 2010b]
- 1-(4-(3-methoxyphenyl)thiazol-2-yl)-2-(1-(pyridin-4-yl)-ethylidene)hydrazine; Homo sapiens [Chimenti 2010b]
- 1-(4-(3-methoxyphenyl)thiazol-2-yl)-2-(1-(thiophen-2-yl)-ethylidene)hydrazine; Homo sapiens [Chimenti 2010b]
- 1-(4-(3-methoxyphenyl)thiazol-2-yl)-2-(2-methylcyclohexylidene)hydrazine; Homo sapiens [Chimenti 2010b]
- 1-(4-(3-methoxyphenyl)thiazol-2-yl)-2-(2-methylcyclopentylidene)hydrazine; Homo sapiens [Chimenti 2010b]
- 1-(4-(3-methoxyphenyl)thiazol-2-yl)-2-(3-methylcyclohexylidene)hydrazine; Homo sapiens [Chimenti 2010b]
- 1-(4-(3-methoxyphenyl)thiazol-2-yl)-2-(3-methylcyclopentylidene)hydrazine; Homo sapiens [Chimenti 2010b]
- 1-(4-(3-methoxyphenyl)thiazol-2-yl)-2-(4-methylcyclohexylidene)hydrazine; Homo sapiens [Chimenti 2010b]
- 1-(4-(3-methoxyphenyl)thiazol-2-yl)-2-(benzodioxol-5-ylmethylene)hydrazine; Homo sapiens [Chimenti 2010b]
- 1-(4-(3-methoxyphenyl)thiazol-2-yl)-2-(furan-2-ylmethylene)-hydrazine; Homo sapiens [Chimenti 2010b]
- 1-(4-(3-methoxyphenyl)thiazol-2-yl)-2-(furan-2-ylmethylene)hydrazine; Homo sapiens [Chimenti 2010b]
- 1-(4-(3-methoxyphenyl)thiazol-2-yl)-2-(heptan-2-ylidene)hydrazine; Homo sapiens [Chimenti 2010b]
- 1-(4-(3-methoxyphenyl)thiazol-2-yl)-2-(naphthalen-1-ylmethylene)hydrazine; Homo sapiens [Chimenti 2010b]
- 1-(4-(3-methoxyphenyl)thiazol-2-yl)-2-(octan-2-ylidene)hydrazine; Homo sapiens [Chimenti 2010b]
- 1-(4-(3-methoxyphenyl)thiazol-2-yl)-2-(pentan-2-ylidene)hydrazine; Homo sapiens [Chimenti 2010b]
- 1-(4-(3-methoxyphenyl)thiazol-2-yl)-2-(pentan-3-ylidene)hydrazine; Homo sapiens [Chimenti 2010b]
- 1-(4-(3-methoxyphenyl)thiazol-2-yl)-2-(propan-2-ylidene)hydrazine; Homo sapiens [Chimenti 2010b]
- 1-(4-(3-methoxyphenyl)thiazol-2-yl)-2-(pyridin-3-ylmethylene)hydrazine; Homo sapiens [Chimenti 2010b]
- 1-(4-(3-methoxyphenyl)thiazol-2-yl)-2-(pyridin-4-ylmethylene)hydrazine; Homo sapiens [Chimenti 2010b]
- 1-(4-(3-methoxyphenyl)thiazol-2-yl)-2-(thiophen-2-ylmethylene)hydrazine; Homo sapiens [Chimenti 2010b]
- 1-(4-(3-methoxyphenyl)thiazol-2-yl)-2-cycloheptylidene-hydrazine; Homo sapiens [Chimenti 2010b]
- 1-(4-(3-methoxyphenyl)thiazol-2-yl)-2-cyclohexylidenehydrazine; Homo sapiens [Chimenti 2010b]
- 1-(4-(3-methoxyphenyl)thiazol-2-yl)-2-cyclopentylidenehydrazine; Homo sapiens [Chimenti 2010b]
- 1-(4-benzyloxyphenyl)-2-aminopropane; Rattus norvegicus [Vilches-Herrera 2009]
- 1-(4-butoxyphenyl)-2-aminopropane; Rattus norvegicus [Vilches-Herrera 2009]
- 1-(4-chlorobutyl)-5-nitro-1H-indazol-3-ol; Homo sapiens [BRENDA reference 712076]
- 1-(4-ethoxyphenyl)-2-aminopropane; Rattus norvegicus [Vilches-Herrera 2009]
- 1-(4-guanidinobutoxy)-6-hydroxy-1,2,3,4-tetrahydro-beta-carboline (an indolylalkaloid toxin enzyme inhibitor from the venom of the colonial spider Parawixia bistriata); Homo sapiens [Saidemberg 2009]
- 1-(4-methoxy-phenyl)-2-aminopropane; Rattus norvegicus [Vilches-Herrera 2009]
- 1-(4-methylthiophenyl)-2-aminopropane; Rattus norvegicus [Vilches-Herrera 2009]
- 1-(4-propoxyphenyl)-2-aminopropane; Rattus norvegicus [Vilches-Herrera 2009]
- 1-(benzylideneamino)-3,4-dihydroquinolin-2(1H)-one (selective for MAO-B); Rattus norvegicus [Sunal 2007]
- 1-(N-methylthiocarbamoyl)-3-(3-methoxyphenyl)-4,5-dihydropyrazole; Homo sapiens [Maccioni 2010]
- 1-(N-methylthiocarbamoyl)-3-(3-methylphenyl)-4,5-dihydropyrazole; Homo sapiens [Maccioni 2010]
- 1-(N-methylthiocarbamoyl)-3-(4-chlorophenyl)-4-methyl-4,5-dihydropyrazole; Homo sapiens [Maccioni 2010]
- 1-(N-methylthiocarbamoyl)-3-(4-fluorophenyl)-4,5-dihydropyrazole; Homo sapiens [Maccioni 2010]
- 1-(N-methylthiocarbamoyl)-3-(4-methoxyphenyl)-4,5-dihydropyrazole; Homo sapiens [Maccioni 2010]
- 1-(N-methylthiocarbamoyl)-3-(4-methoxyphenyl)-4-methyl-4,5-dihydropyrazole; Homo sapiens [Maccioni 2010]
- 1-(N-methylthiocarbamoyl)-3-(4-methylphenyl)-4,5-dihydropyrazole; Homo sapiens [Maccioni 2010]
- 1-[3,5-bis(ethylsulfanyl)pyridin-4-yl]methanamine dihydrochloride; Rattus norvegicus [Bertini 2005]
- 1-[3,5-bis(tert-butylsulfanyl)pyridin-4-yl]methanamine dihydrochloride; Rattus norvegicus [Bertini 2005]
- 1-[3-(4-chlorophenoxy)-2-methoxypropyl]-1-methylhydrazine; Rattus norvegicus [Dunkel 2008]
- 1-[3-(benzyloxy)-5-ethoxypyridin-4-yl]methanamine dihydrochloride; Rattus norvegicus [Bertini 2005]
- 1-acetyl-3,5-diphenyl-4,5-dihydro-1H-pyrazole (IC50: 0.000009 mM, MAO-A; IC50: 0.041 mM, MAO-B); Bos taurus [Chimenti 2006b]
- 1-acetyl-3-(2,4-dimethoxyphenyl)-4,5-dihydro-1H-pyrazole (IC50: 0.00023 mM, MAO-A; IC50: 0.1 mM, MAO-B); Bos taurus [Chimenti 2006b]
- 1-acetyl-3-(2,5-dimethoxyphenyl)-4,5-dihydro-1H-pyrazole (IC50: 0.0002 mM, MAO-A; IC50: 0.14 mM, MAO-B); Bos taurus [Chimenti 2006b]
- 1-acetyl-3-(2-methoxyphenyl)-4,5-dihydro-1H-pyrazole (IC50: 0.00029 mM, MAO-A; IC50: 0.1 mM, MAO-B); Bos taurus [Chimenti 2006b]
- 1-acetyl-3-(2-nitrophenyl)-4,5-dihydro-1H-pyrazole (IC50: 0.0003 mM, MAO-A; IC50: 0.09 mM, MAO-B); Bos taurus [Chimenti 2006b]
- 1-acetyl-3-(3,4-dimethoxyphenyl)-4,5-dihydro-1H-pyrazole (IC50: 0.0001 mM, MAO-A; IC50: 0.088 mM, MAO-B); Bos taurus [Chimenti 2006b]
- 1-acetyl-3-(3-methoxyphenyl)-4,5-dihydro-1H-pyrazole (IC50: 0.00024 mM, MAO-A; IC50: 0.1 mM, MAO-B); Bos taurus [Chimenti 2006b]
- 1-acetyl-3-(4-bromophenyl)-4,5-dihydro-1H-pyrazole (IC50: 0.00001 mM, MAO-A; IC50: 0.1 mM, MAO-B); Bos taurus [Chimenti 2006b]
- 1-acetyl-3-(4-chlorophenyl)-4,5-dihydro-1H-pyrazole (IC50: 0.00001mM, MAO-A; IC50: 0.1 mM, MAO-B); Bos taurus [Chimenti 2006b]
- 1-acetyl-3-(4-methoxyphenyl)-4,5-dihydro-1H-pyrazole (IC50: 0.0002 mM, MAO-A; IC50: 0.1 mM, MAO-B); Bos taurus [Chimenti 2006b]
- 1-acetyl-3-(4-methylphenyl)-4,5-dihydro-1H-pyrazole (IC50: 0.0001 mM, MAO-A; IC50: 0.02 mM, MAO-B); Bos taurus [Chimenti 2006b]
- 1-acetyl-3-phenyl-4,5-dihydro-1H-pyrazole (IC50: 0.0001 mM, MAO-A; IC50: 0.1 mM, MAO-B); Bos taurus [Chimenti 2006b]
- 1-acetyl-5-(2,4-dimethoxyphenyl)-3-phenyl-4,5-dihydro-1H-pyrazole (IC50: 0.00001 mM, MAO-A; IC50: 0.1 mM, MAO-B); Bos taurus [Chimenti 2006b]
- 1-acetyl-5-(2-methylphenyl)-3-phenyl-4,5-dihydro-1H-pyrazole (IC50: 0.0001 mM, MAO-A; IC50: 0.038 mM, MAO-B); Bos taurus [Chimenti 2006b]
- 1-acetyl-5-(3,4-dimethoxyphenyl)-3-phenyl-4,5-dihydro-1H-pyrazole (IC50: 0.00001 mM, MAO-A; IC50: 0.025 mM, MAO-B); Bos taurus [Chimenti 2006b]
- 1-acetyl-5-(3-methylphenyl)-3-phenyl-4,5-dihydro-1H-pyrazole (IC50: 0.000009 mM, MAO-A; IC50: 0.083 mM, MAO-B); Bos taurus [Chimenti 2006b]
- 1-acetyl-5-(4-chlorophenyl)-3-phenyl-4,5-dihydro-1H-pyrazole (IC50: 0.000008 mM, MAO-A; IC50: 0.1 mM, MAO-B); Bos taurus [Chimenti 2006b]
- 1-amino-3,4-dihydroquinolin-2(1H)-one (selective for MAO-B); Rattus norvegicus [Sunal 2007]
- 1-benzyl-5-nitro-1H-indazol-3-ol; Homo sapiens [BRENDA reference 712076]
- 1-guanidino-6-hydroxy-3,5-dihydro-beta-carboline (an indolylalkaloid toxin enzyme inhibitor from the venom of the colonial spider Parawixia bistriata); Homo sapiens [Saidemberg 2009]
- 1-hydroxy-2-(4-methoxyphenyl)-2,3-dihydropyrrolo[3,4-f]indole-5,7(1H,6H)-dione; Homo sapiens [Chirkova 2018]
- 1-hydroxy-2-(4-methylphenyl)-3-propanoyl-1H-indole-5,6-dicarbonitrile; Homo sapiens [Chirkova 2018]
- 1-hydroxy-3-(4-methoxybenzoyl)-1H-indole-5,6-dicarboxylic acid; Homo sapiens [Chirkova 2018]
- 1-hydroxy-3-(4-methoxybenzoyl)pyrrolo[3,4-f]indole-5,7(1H,6H)-dione; Homo sapiens [Chirkova 2018]
- 1-hydroxy-3-(4-methylbenzoyl)pyrrolo[3,4-f]indole-5,7(1H,6H)-dione; Homo sapiens [Chirkova 2018]
- 1-hydroxy-3-propanoyl-2-(thiophen-2-yl)-1H-indole-5,6-dicarbonitrile; Homo sapiens [Chirkova 2018]
- 1-methoxy-2-(4-methoxyphenyl)-5,7-dioxo-1,2,3,5,6,7-hexahydropyrrolo[3,4-f]indole-3-carbaldehyde; Homo sapiens [Chirkova 2018]
- 1-methoxy-2-(4-methylphenyl)-5,7-dioxo-1,2,3,5,6,7-hexahydropyrrolo[3,4-f]indole-3-carbaldehyde; Homo sapiens [Chirkova 2018]
- 1-methoxy-3-(3-methylphenyl)pyrrole; Papio sp. [Manley-King 2009]
- 1-methoxy-5,7-dioxo-2-(thiophen-2-yl)-1,2,3,5,6,7-hexahydropyrrolo[3,4-f]indole-3-carbaldehyde; Homo sapiens [Chirkova 2018]
- 1-methoxy-5,7-dioxo-2-phenyl-1,2,3,5,6,7-hexahydropyrrolo[3,4-f]indole-3-carbaldehyde; Homo sapiens [Chirkova 2018]
- 1-methyl-2-[(E)-2-(4-methylphenyl)vinyl]-1H-benzimidazole; Papio hamadryas [van den Berg 2007]
- 1-methyl-2-[(E)-2-[4-(trifluoromethyl)phenyl]vinyl]-1H-benzimidazole; Papio hamadryas [van den Berg 2007]
- 1-methyl-2-[(E)-2-phenylvinyl]-1H-benzimidazole; Papio hamadryas [van den Berg 2007]
- 1-methyl-3-(3-bromophenyl)pyrrole; Papio sp. [Manley-King 2009]
- 1-methyl-3-(3-chlorophenyl)pyrrole; Papio sp. [Manley-King 2009]
- 1-methyl-3-(3-fluorophenyl)pyrrole; Papio sp. [Manley-King 2009]
- 1-methyl-3-(3-methylphenyl)-1H-pyrrole; Papio hamadryas [Ogunrombi 2008]
- 1-methyl-3-(3-methylphenyl)pyrrole; Papio sp. [Manley-King 2009]
- 1-methyl-3-(3-trifluoromethylphenyl)pyrrole; Papio sp. [Manley-King 2009]
- 1-methyl-3-(4-methylphenyl)-1H-pyrrole; Papio hamadryas [Ogunrombi 2008]
- 1-methyl-3-[4-(trifluoromethyl)phenyl]-1H-pyrrole; Papio hamadryas [Ogunrombi 2008]
- 1-methyl-3-phenyl-1H-pyrrole; Papio hamadryas [Ogunrombi 2008]
- 1-methyl-3-phenylpyrrole; Papio sp. [Manley-King 2009]
- 1-Methyl-4-phenyl-1,2,3,6-tetrahydropyridine; Bos taurus [Kuttab 1994]
- 1-methyl-4-phenylpyridinium; Homo sapiens [Vintem 2005]
- 1-methyl-5-nitro-1H-indazol-3-ol (inhibits MAO-B by 34% at 0.015 mM); Homo sapiens [BRENDA reference 712076]
- 1-methyl-N-(2-methyl-1H-indol-5-yl)-1lambda4-pyridine-3-carboxamide; Homo sapiens [Prins 2010]
- 1-N-allylthiocarbamoyl-3-(4-chlorophenyl)-5-(2-pyrrolyl)-4,5-dihydro-(1H)-pyrazole (selective for MAO-A); Rattus norvegicus [Gökhan-Kelekci 2007]
- 1-N-allylthiocarbamoyl-3-(4-methoxyphenyl)-5-(2-pyrrolyl)-4,5-dihydro-(1H)-pyrazole (selective for MAO-B); Rattus norvegicus [Gökhan-Kelekci 2007]
- 1-N-allylthiocarbamoyl-3-(4-methylphenyl)-5-(2-pyrrolyl)-4,5-dihydro-(1H)-pyrazole (non-selective inhibitor; non-selective inhibitor); Rattus norvegicus [Gökhan-Kelekci 2007]
- 1-N-ethylthiocarbamoyl-3-(4-chlorophenyl)-5-(2-pyrrolyl)-4,5-dihydro-(1H)-pyrazole (selective for MAO-A); Rattus norvegicus [Gökhan-Kelekci 2007]
- 1-N-ethylthiocarbamoyl-3-(4-methoxyphenyl)-5-(2-pyrrolyl)-4,5-dihydro-(1H)-pyrazole (selective for MAO-B); Rattus norvegicus [Gökhan-Kelekci 2007]
- 1-N-ethylthiocarbamoyl-3-(4-methylphenyl)-5-(2-pyrrolyl)-4,5-dihydro-(1H)-pyrazole (non-selective inhibitor; non-selective inhibitor); Rattus norvegicus [Gökhan-Kelekci 2007]
- 1-N-methylthiocarbamoyl-3-(4-chlorophenyl)-5-(2-pyrrolyl)-4,5-dihydro-(1H)-pyrazole (selective for MAO-A); Rattus norvegicus [Gökhan-Kelekci 2007]
- 1-N-methylthiocarbamoyl-3-(4-methoxyphenyl)-5-(2-pyrrolyl)-4,5-dihydro-(1H)-pyrazole (selective for MAO-B); Rattus norvegicus [Gökhan-Kelekci 2007]
- 1-N-methylthiocarbamoyl-3-(4-methylphenyl)-5-(2-pyrrolyl)-4,5-dihydro-(1H)-pyrazole (non-selective inhibitor; non-selective inhibitor); Rattus norvegicus [Gökhan-Kelekci 2007]
- 1-N-phenylthiocarbamoyl-3-(4-chlorophenyl)-5-(2-pyrrolyl)-4,5-dihydro-(1H)-pyrazole (selective for MAO-A); Rattus norvegicus [Gökhan-Kelekci 2007]
- 1-N-phenylthiocarbamoyl-3-(4-methoxyphenyl)-5-(2-pyrrolyl)-4,5-dihydro-(1H)-pyrazole (selective for MAO-B); Rattus norvegicus [Gökhan-Kelekci 2007]
- 1-N-phenylthiocarbamoyl-3-(4-methylphenyl)-5-(2-pyrrolyl)-4,5-dihydro-(1H)-pyrazole (non-selective inhibitor; non-selective inhibitor); Rattus norvegicus [Gökhan-Kelekci 2007]
- 1-O-n-octyl-beta-D-glucopyranoside (at concentrations well below the critical micelle concentration); Homo sapiens [Pearce 1983]
- 1-phenyl-2-aminopropane; Rattus norvegicus [Vilches-Herrera 2009]
- 1-phenyl-N-(1H-pyrrol-2-ylmethyl)methanamine; Bos taurus [La Regina 2007]
- 1-phenylcyclopropylamine (the inhibitor forms an irreversible flavin adduct); Homo sapiens [Vintem 2005]
- 1-thiocarbamoyl-3-(4-bromophenyl)-5-(2-chloro-3,4-dimethoxyphenyl)-4,5-dihydro-1H-pyrazole (monoamine oxidase A; monoamine oxidase B); Rattus norvegicus [Palaska 2008]
- 1-thiocarbamoyl-3-(4-bromophenyl)-5-(3,4-dimethoxyphenyl)-4,5-dihydro-1H-pyrazole (monoamine oxidase A; monoamine oxidase B); Rattus norvegicus [Palaska 2008]
- 1-thiocarbamoyl-3-(4-chlorophenyl)-5-(2-chloro-3,4-dimethoxyphenyl)-4,5-dihydro-1H-pyrazole (monoamine oxidase A; monoamine oxidase B); Rattus norvegicus [Palaska 2008]
- 1-thiocarbamoyl-3-(4-chlorophenyl)-5-(3,4-dimethoxyphenyl)-4,5-dihydro-1H-pyrazole (monoamine oxidase A; monoamine oxidase B); Rattus norvegicus [Palaska 2008]
- 1-thiocarbamoyl-3-(4-methoxyphenyl)-4,5-dihydropyrazole; Homo sapiens [Maccioni 2010]
- 1-thiocarbamoyl-3-(4-methoxyphenyl)-4-methyl-4,5-dihydropyrazole; Homo sapiens [Maccioni 2010]
- 1-thiocarbamoyl-3-(4-methoxyphenyl)-5-(2-chloro-3,4-dimethoxyphenyl)-4,5-dihydro-1H-pyrazole (monoamine oxidase A; monoamine oxidase B); Rattus norvegicus [Palaska 2008]
- 1-thiocarbamoyl-3-(4-methoxyphenyl)-5-(3,4-dimethoxyphenyl)-4,5-dihydro-1H-pyrazole (monoamine oxidase A; monoamine oxidase B); Rattus norvegicus [Palaska 2008]
- 1-thiocarbamoyl-3-(4-methylphenyl)-4,5-dihydropyrazole; Homo sapiens [Maccioni 2010]
- 1-thiocarbamoyl-3-(4-methylphenyl)-5-(2-chloro-3,4-dimethoxyphenyl)-4,5-dihydro-1H-pyrazole (monoamine oxidase A; monoamine oxidase B); Rattus norvegicus [Palaska 2008]
- 1-thiocarbamoyl-3-(4-methylphenyl)-5-(3,4-dimethoxyphenyl)-4,5-dihydro-1H-pyrazole (monoamine oxidase A; monoamine oxidase B); Rattus norvegicus [Palaska 2008]
- 11H-indolo[3,2-c]cinnoline (29% inhibition at 0.05 mM); Rattus norvegicus [Carotti 2007]
- 2,2'-bipyridyl (50% inhibition at 1 mM); Narcissus tazetta [Cui 2013]
- 2,2'-dipyridyl disulfide; Homo sapiens [Weyler 1985]
- 2,2-dibutyl-3-acetyl-5-(3,5-dimethylphenyl)-1,3,4-oxadiazoline (0.8 mM, 42.8% inhibition); Rattus norvegicus [Ke 2008]
- 2,2-dibutyl-5-(2,4-dichlorophenyl)-N-(2,3,5-trifluoro-4-methoxybenzoyl)-1,3,4-oxadiazole-3(2H)-carboxamide (1 mM, 82% inhibition); Rattus norvegicus [Ke 2008]
- 2,2-dibutyl-5-(2,4-dichlorophenyl)-N-(2,6-difluorobenzoyl)-1,3,4-oxadiazole-3(2H)-carboxamid (1 mM, 72% inhibition); Rattus norvegicus [Ke 2008]
- 2,2-dibutyl-5-(4-chlorophenyl)-N-(2,6-difluorobenzoyl)-1,3,4-oxadiazole-3(2H)-carboxamide (1 mM, 59% inhibition); Rattus norvegicus [Ke 2008]
- 2,2-dibutyl-N-(2,6-difluorobenzoyl)-5-(3,4,5-trimethoxyphenyl)-1,3,4-oxadiazole-3(2H)-carboxamide (1 mM, 69% inhibition); Rattus norvegicus [Ke 2008]
- 2,2-dibutyl-N-(2,6-difluorobenzoyl)-5-(3,5-dimethylphenyl)-1,3,4-oxadiazole-3(2H)-carboxamide (1 mM, 69% inhibition); Rattus norvegicus [Ke 2008]
- 2,2-dibutyl-N-(2,6-difluorobenzoyl)-5-(furan-2-yl)-1,3,4-oxadiazole-3(2H)-carboxamide (1 mM, 75% inhibition); Rattus norvegicus [Ke 2008]
- 2,2-dibutyl-N-(2-chlorobenzoyl)-5-(2,4-dichlorophenyl)-1,3,4-oxadiazole-3(2H)-carboxamide (1 mM, 78% inhibition); Rattus norvegicus [Ke 2008]
- 2,2-dibutyl-N-(2-chlorobenzoyl)-5-(3,5-dimethylphenyl)-1,3,4-oxadiazole-3(2H)-carboxamide (1 mM, 73% inhibition); Rattus norvegicus [Ke 2008]
- 2,4-dichloro-N'-(nonan-5-yl)benzohydrazide; Homo sapiens [Ke 2009]
- 2,4-dichlorobenzaldehyde (4-methyl-1,3-thiazol-2-yl)hydrazone (pKi: 7.92); Homo sapiens [Chimenti 2007]
- 2,4-dichlorobenzaldehyde (4-phenyl-1,3-thiazol-2-yl)hydrazone (pKi: 7.03); Homo sapiens [Chimenti 2007]
- 2,4-dimethoxy-5-hydroxybenzaldehyde (IC50: 0.042 mM, monoamine oxidase A; IC50: 0.39 mM); Homo sapiens [Tao 2005]
- 2,6-dimethoxyphenol (IC50: 0.0624 mM, monoamine oxidase A; IC50: above 0.5 mM, monoamine oxidase B); Homo sapiens [Tao 2005]
- 2-(1-acetyl-4,5-dihydro-1H-pyrazol-3-yl)phenol (IC50: 0.0001 mM, MAO-A; IC50: 0.019 mM, MAO-B); Bos taurus [Chimenti 2006b]
- 2-(1-acetyl-5-phenyl-4,5-dihydro-1H-pyrazol-3-yl)benzene-1,3-diol (IC50: 0.001 mM, MAO-A; IC50: 0.07 mM, MAO-B); Bos taurus [Chimenti 2006b]
- 2-(1-phenyl-4,5-dihydro-1H-pyrazol-3-yl)phenol (IC50: 0.000072 mM, MAO-A; IC50: 0.04 mM, MAO-B); Bos taurus [Chimenti 2006b]
- 2-(2,4-dichlorophenyl)-4-(nonan-5-yl)-4H-1,3,4-oxadiazin-5(6H)-one; Homo sapiens [Ke 2009]
- 2-(2,4-dioxo-1,3-thiazolidin-5-yl)-N-(3-hydroxyphenyl)acetamide (6164872); Homo sapiens [Geldenhuys 2010]
- 2-(2,4-dioxo-1,3-thiazolidin-5-yl)-N-phenylacetamide (6163851); Homo sapiens [Geldenhuys 2010]
- 2-(2-benzofuranyl)-2-imidazoline (at micromolar concentrations, to a site distinct from the active site on at least two forms of the pure enzyme, probably corresponding to oxidised and reduced enzyme states); Homo sapiens [McDonald 2010]
- 2-(2-chlorophenyl)-4-(nonan-5-yl)-4H-1,3,4-oxadiazin-5(6H)-one; Homo sapiens [Ke 2009]
- 2-(2-cycloheptylidenehydrazinyl)-4-(2,4-dichlorophenyl)-1,3-thiazole; Homo sapiens [Chimenti 2010a]
- 2-(2-cycloheptylidenehydrazinyl)-4-(2,4-difluorophenyl)-1,3-thiazole; Homo sapiens [Chimenti 2010a]
- 2-(2-cycloheptylidenehydrazinyl)-4-(4-fluorophenyl)-1,3-thiazole; Homo sapiens [Chimenti 2010a]
- 2-(2-cycloheptylidenehydrazinyl)-4-(4-methoxyphenyl)-1,3-thiazole; Homo sapiens [Chimenti 2010a]
- 2-(2-cycloheptylidenehydrazinyl)-4-(4-methylphenyl)-1,3-thiazole; Homo sapiens [Chimenti 2010a]
- 2-(2-cycloheptylidenehydrazinyl)-4-(4-nitrophenyl)-1,3-thiazole; Homo sapiens [Chimenti 2010a]
- 2-(2-cycloheptylidenehydrazinyl)-4-phenyl-1,3-thiazole; Homo sapiens [Chimenti 2010a]
- 2-(2-cyclohexylidenehydrazinyl)-4-(2,4-difluorophenyl)-1,3-thiazole; Homo sapiens [Chimenti 2010a]
- 2-(2-cyclohexylidenehydrazinyl)-4-(4-fluorophenyl)-1,3-thiazole; Homo sapiens [Chimenti 2010a]
- 2-(2-cyclohexylidenehydrazinyl)-4-(4-methoxyphenyl)-1,3-thiazole; Homo sapiens [Chimenti 2010a]
- 2-(2-cyclohexylidenehydrazinyl)-4-(4-methylphenyl)-1,3-thiazole; Homo sapiens [Chimenti 2010a]
- 2-(2-cyclohexylidenehydrazinyl)-4-(4-nitrophenyl)-1,3-thiazole; Homo sapiens [Chimenti 2010a]
- 2-(2-cyclohexylidenehydrazinyl)-4-phenyl-1,3-thiazole; Homo sapiens [Chimenti 2010a]
- 2-(2-cyclopentylidenehydrazinyl)-4-(2,4-dichlorophenyl)-1,3-thiazole; Homo sapiens [Chimenti 2010a]
- 2-(2-cyclopentylidenehydrazinyl)-4-(2,4-difluorophenyl)-1,3-thiazole; Homo sapiens [Chimenti 2010a]

References:
[Erwin 1967] Erwin, V.G.; Hellerman, L. Mitochondrial monoamine oxidase. I. Purification and characterization of the bovine kidney enzyme (1967), J. Biol. Chem., 242, 4230-4238.
[Pearce 1983] Pearce, L.B.; Roth, J.A. Human brain monoamine oxidase: solubilization and kinetics of inhibition by octylglucoside (1983), Arch. Biochem. Biophys., 224, 464-472.
[Weyler 1985] Weyler, W.; Salach, J.I. Purification and properties of mitochondrial monoamine oxidase type A from human placenta (1985), J. Biol. Chem., 260, 13199-13207.
[Kuttab 1994] Kuttab, S.; Kalgutkar, A.; Castagnoli, N.Jr. Mechanistic studies on the monoamine oxidase B catalyzed oxidation of 1,4-disubstituted tetrahydropyridines (1994), Chem. Res. Toxicol., 7, 740-744.
[Markoglou 2004] Markoglou, N.; Hsuesh, R.; Wainer, I.W. Immobilized enzyme reactors based upon the flavoenzymes monoamine oxidase A and B (2004), J. Chromatogr. B, 804, 295-302.
[Binda 2003] Binda, C.; Li, M.; Hubalek, F.; Restelli, N.; Edmondson, D.E.; Mattevi, A. Insights into the mode of inhibition of human mitochondrial monoamine oxidase B from high-resolution crystal structures (2003), Proc. Natl. Acad. Sci. USA, 100, 9750-9755.
[Vintem 2005] Vintem, A.P.; Price, N.T.; Silverman, R.B.; Ramsay, R.R. Mutation of surface cysteine 374 to alanine in monoamine oxidase A alters substrate turnover and inactivation by cyclopropylamines (2005), Bioorg. Med. Chem., 13, 3487-3495.
[Tao 2005] Tao, G.; Irie, Y.; Li, D.J.; Keung, W.M. Eugenol and its structural analogs inhibit monoamine oxidase A and exhibit antidepressant-like activity (2005), Bioorg. Med. Chem., 13, 4777-4788.
[Rimoldi 2005] Rimoldi, J.M.; Puppali, S.G.; Isin, E.; Bissel, P.; Khalil, A.; Castagnoli, N. A novel and selective monoamine oxidase B substrate (2005), Bioorg. Med. Chem., 13, 5808-5813.
[Vlok 2006] Vlok, N.; Malan, S.F.; Castagnoli, N.; Bergh, J.J.; Petzer, J.P. Inhibition of monoamine oxidase B by analogues of the adenosine A2A receptor antagonist (E)-8-(3-chlorostyryl)caffeine (CSC) (2006), Bioorg. Med. Chem., 14, 3512-3521.
[Toprakci 2005] Toprakci, M.; Yelekci, K. Docking studies on monoamine oxidase-B inhibitors: estimation of inhibition constants (K(i)) of a series of experimentally tested compounds (2005), Bioorg. Med. Chem. Lett., 15, 4438-4446.
[Chimenti 2006b] Chimenti, F.; Bolasco, A.; Manna, F.; Secci, D.; Chimenti, P.; Granese, A.; Befani, O.; Turini, P.; Cirilli, R.; La Torre, F.; Alcaro, S.; Ortuso, F.; Langer, T. Synthesis, biological evaluation and 3D-QSAR of 1,3,5-trisubstituted-4,5-dihydro-(1H)-pyrazole derivatives as potent and highly selective monoamine oxidase A inhibitors (2006), Curr. Med. Chem., 13, 1411-1428.
[Hubalek 2005] Hubalek, F.; Binda, C.; Khalil, A.; Li, M.; Mattevi, A.; Castagnoli, N.; Edmondson, D.E. Demonstration of isoleucine 199 as a structural determinant for the selective inhibition of human monoamine oxidase B by specific reversible inhibitors (2005), J. Biol. Chem., 280, 15761-15766.
[Bertini 2005] Bertini, V.; Buffoni, F.; Ignesti, G.; Picci, N.; Trombino, S.; Iemma, F.; Alfei, S.; Pocci, M.; Lucchesini, F.; De Munno, A. Alkylamino derivatives of 4-aminomethylpyridine as inhibitors of copper-containing amine oxidases (2005), J. Med. Chem., 48, 664-670.
[Palaska 2008] Palaska, E.; Aydin, F.; Ucar, G.; Erol, D. Synthesis and monoamine oxidase inhibitory activities of 1-thiocarbamoyl-3,5-diphenyl-4,5-dihydro-1H-pyrazole derivatives (2008), Arch. Pharm., 341, 209-215.
[van den Berg 2007] van den Berg, D.; Zoellner, K.R.; Ogunrombi, M.O.; Malan, S.F.; TerreBlanche, G.; Castagnoli, N.; Bergh, J.J.; Petzer, J.P. Inhibition of monoamine oxidase B by selected benzimidazole and caffeine analogues (2007), Bioorg. Med. Chem., 15, 3692-3702.
[Gökhan-Kelekci 2007] Gökhan-Kelekci, N.; Yabanoglu, S.; Küepeli, E.; Salgin, U.; Özgen, O.; Ucar, G.; Ye?ilada, E.; Kendi, E.; Yesilada, A.; Bilgin, A.A. A new therapeutic approach in Alzheimer disease: some novel pyrazole derivatives as dual MAO-B inhibitors and antiinflammatory analgesics (2007), Bioorg. Med. Chem., 15, 5775-5786.
[Ogunrombi 2008] Ogunrombi, M.O.; Malan, S.F.; Terreblanche, G.; Castagnoli, N.; Bergh, J.J.; Petzer, J.P. Structure-activity relationships in the inhibition of monoamine oxidase B by 1-methyl-3-phenylpyrroles (2008), Bioorg. Med. Chem., 16, 2463-2472.
[Ke 2008] Ke, S.; Li, Z.; Qian, X. 1,3,4-Oxadiazole-3(2H)-carboxamide derivatives as potential novel class of monoamine oxidase (MAO) inhibitors: synthesis, evaluation, and role of urea moiety (2008), Bioorg. Med. Chem., 16, 7565-7572.
[Dunkel 2008] Dunkel, P.; Gelain, A.; Barlocco, D.; Haider, N.; Gyires, K.; Sperlagh, B.; Magyar, K.; Maccioni, E.; Fadda, A.; Matyus, P. Semicarbazide-sensitive amine oxidase/vascular adhesion protein 1: recent developments concerning substrates and inhibitors of a promising therapeutic target (2008), Curr. Med. Chem., 15, 1827-1839.
[Carotti 2007] Carotti, A.; Catto, M.; Leonetti, F.; Campagna, F.; Soto-Otero, R.; Mendez-Alvarez, E.; Thull, U.; Testa, B.; Altomare, C. Synthesis and monoamine oxidase inhibitory activity of new pyridazine-, pyrimidine- and 1,2,4-triazine-containing tricyclic derivatives (2007), J. Med. Chem., 50, 5364-5371.
[Chimenti 2007] Chimenti, F.; Maccioni, E.; Secci, D.; Bolasco, A.; Chimenti, P.; Granese, A.; Befani, O.; Turini, P.; Alcaro, S.; Ortuso, F.; Cardia, M.C.; Distinto, S. Selective inhibitory activity against MAO and molecular modeling studies of 2-thiazolylhydrazone derivatives (2007), J. Med. Chem., 50, 707-712.
[La Regina 2007] La Regina, G.; Silvestri, R.; Artico, M.; Lavecchia, A.; Novellino, E.; Befani, O.; Turini, P.; Agostinelli, E. New pyrrole inhibitors of monoamine oxidase: synthesis, biological evaluation, and structural determinants of MAO-A and MAO-B selectivity (2007), J. Med. Chem., 50, 922-931.
[Sunal 2007] Sunal, S.G.; Yabanoglu, S.; Yesilada, A.; Ucar, G. Monoamine oxidase inhibitory activities of novel 3,4-dihydroquinolin-(1H)-2-one derivatives (2007), J. Neural Transm., 114, 717-719.
[ORourke 2008] ORourke, A.M.; Wang, E.Y.; Miller, A.; Podar, E.M.; Scheyhing, K.; Huang, L.; Kessler, C.; Gao, H.; Ton-Nu, H.T.; Macdonald, M.T.; Jones, D.S.; Linnik, M.D. Anti-inflammatory effects of LJP 1586 [Z-3-fluoro-2-(4-methoxybenzyl)allylamine hydrochloride], an amine-based inhibitor of semicarbazide-sensitive amine oxidase activity (2008), J. Pharmacol. Exp. Ther., 324, 867-875.
[Van der Walt 2009] Van der Walt, E.M.; Milczek, E.M.; Malan, S.F.; Edmondson, D.E.; Castagnoli, N.; Bergh, J.J.; Petzer, J.P. Inhibition of monoamine oxidase by (E)-styrylisatin analogues (2009), Bioorg. Med. Chem. Lett., 19, 2509-2513.
[Vilches-Herrera 2009] Vilches-Herrera, M.; Miranda-Sepulveda, J.; Rebolledo-Fuentes, M.; Fierro, A.; Luehr, S.; Iturriaga-Vasquez, P.; Cassels, B.K.; Reyes-Parada, M. Naphthylisopropylamine and N-benzylamphetamine derivatives as monoamine oxidase inhibitors (2009), Bioorg. Med. Chem., 17, 2452-2460.
[Prins 2009] Prins, L.H.; Petzer, J.P.; Malan, S.F. Synthesis and in vitro evaluation of pteridine analogues as monoamine oxidase B and nitric oxide synthase inhibitors (2009), Bioorg. Med. Chem., 17, 7523-7530.
[Milczek 2008] Milczek, E.M.; Bonivento, D.; Binda, C.; Mattevi, A.; McDonald, I.A.; Edmondson, D.E. Structural and mechanistic studies of mofegiline inhibition of recombinant human monoamine oxidase B (2008), J. Med. Chem., 51, 8019-8026.
[Petzer 2009] Petzer, J.P.; Castagnoli, N.; Schwarzschild, M.A.; Chen, J.F.; Van der Schyf, C.J. Dual-target-directed drugs that block monoamine oxidase B and adenosine A(2A) receptors for Parkinsons disease (2009), Neurotherapeutics, 6, 141-151.
[Saba 2009] Saba, W.; Valette, H.; Peyronneau, M.A.; Bramoulle, Y.; Coulon, C.; Curet, O.; George, P.; Dolle, F.; Bottlaender, M. [(11)C]SL25.1188, a new reversible radioligand to study the monoamine oxidase type B with PET: preclinical characterisation in nonhuman primate (2009), Synapse, 64, 61-69.
[Saidemberg 2009] Saidemberg, D.M.; Ferreira, M.A.; Takahashi, T.N.; Gomes, P.C.; Cesar-Tognoli, L.M.; da Silva-Filho, L.C.; Tormena, C.F.; da Silva, G.V.; Palma, M.S. Monoamine oxidase inhibitory activities of indolylalkaloid toxins from the venom of the colonial spider Parawixia bistriata: functional characterization of PwTX-I (2009), Toxicon, 54, 717-724.
[Edmondson 2009] Edmondson, D.E.; Binda, C.; Wang, J.; Upadhyay, A.K.; Mattevi, A. Molecular and mechanistic properties of the membrane-bound mitochondrial monoamine oxidases (2009), Biochemistry, 48, 4220-4230.
[Jia 2010] Jia, Z.; Wei, S.; Zhu, Q. Monoamine oxidase inhibitors: benzylidene-prop-2-ynyl-amines analogues (2010), Biol. Pharm. Bull., 33, 725-728.
[Geldenhuys 2010] Geldenhuys, W.J.; Darvesh, A.S.; Funk, M.O.; Van der Schyf, C.J.; Carroll, R.T. Identification of novel monoamine oxidase B inhibitors by structure-based virtual screening (2010), Bioorg. Med. Chem. Lett., 20, 5295-5298.
[Manley-King 2009] Manley-King, C.I.; TerreBlanche, G.; Castagnoli, N.; Bergh, J.J.; Petzer, J.P. Inhibition of monoamine oxidase B by N-methyl-2-phenylmaleimides (2009), Bioorg. Med. Chem., 17, 3104-3110.
[Strydom 2010] Strydom, B.; Malan, S.F.; Castagnoli, N.; Bergh, J.J.; Petzer, J.P. Inhibition of monoamine oxidase by 8-benzyloxycaffeine analogues (2010), Bioorg. Med. Chem., 18, 1018-1028.
[Chimenti 2010a] Chimenti, F.; Secci, D.; Bolasco, A.; Chimenti, P.; Granese, A.; Carradori, S.; Maccioni, E.; Cardia, M.C.; Yanez, M.; Orallo, F.; Alcaro, S.; Ortuso, F.; Cirilli, R.; Ferretti, R.; Distinto, S.; Kirchmair, J.; Langer, T. Synthesis, semipreparative HPLC separation, biological evaluation, and 3D-QSAR of hydrazothiazole derivatives as human monoamine oxidase B inhibitors (2010), Bioorg. Med. Chem., 18, 5063-5070.
[Chimenti 2010b] Chimenti, F.; Bolasco, A.; Secci, D.; Chimenti, P.; Granese, A.; Carradori, S.; Yanez, M.; Orallo, F.; Ortuso, F.; Alcaro, S. Investigations on the 2-thiazolylhydrazyne scaffold: synthesis and molecular modeling of selective human monoamine oxidase inhibitors (2010), Bioorg. Med. Chem., 18, 5715-5723.
[Ke 2009] Ke, S.; Qian, X.; Liu, F.; Wang, N.; Yang, Q.; Li, Z. Novel 4H-1,3,4-oxadiazin-5(6H)-ones with hydrophobic and long alkyl chains: design, synthesis, and bioactive diversity on inhibition of monoamine oxidase, chitin biosynthesis and tumor cell (2009), Eur. J. Med. Chem., 44, 2113-2121.
[Prins 2010] Prins, L.H.; Petzer, J.P.; Malan, S.F. Inhibition of monoamine oxidase by indole and benzofuran derivatives (2010), Eur. J. Med. Chem., 45, 4458-4466.
[Maccioni 2010] Maccioni, E.; Alcaro, S.; Orallo, F.; Cardia, M.C.; Distinto, S.; Costa, G.; Yanez, M.; Sanna, M.L.; Vigo, S.; Meleddu, R.; Secci, D. Synthesis of new 3-aryl-4,5-dihydropyrazole-1-carbothioamide derivatives. An investigation on their ability to inhibit monoamine oxidase (2010), Eur. J. Med. Chem., 45, 4490-4498.
[BRENDA reference 712076] BRENDA reference 712076 
[McDonald 2010] McDonald, G.R.; Olivieri, A.; Ramsay, R.R.;, Holt, A. On the formation and nature of the imidazoline I2 binding site on human monoamine oxidase-B (2010), Pharmacol. Res., 62, 475-488.
[Cui 2013] Cui, Z.; Zhang, Y.; Inoue, H.; Yogo, S.; Hirasawa, E. Purification and molecular analysis of a monoamine oxidase isolated from Narcissus tazetta (2013), Biosci. Biotechnol. Biochem., 77, 1728-1733.
[Milczek 2011] Milczek, E.M.; Binda, C.; Rovida, S.; Mattevi, A.; Edmondson, D.E. The gating residues Ile199 and Tyr326 in human monoamine oxidase B function in substrate and inhibitor recognition (2011), FEBS J., 278, 4860-4869.
[Pisani 2013] Pisani, L.; Barletta, M.; Soto-Otero, R.; Nicolotti, O.; Mendez-Alvarez, E.; Catto, M.; Introcaso, A.; Stefanachi, A.; Cellamare, S.; Altomare, C.; Carotti, A. Discovery, biological evaluation, and structure-activity and -selectivity relationships of 6'-substituted (E)-2-(benzofuran-3(2H)-ylidene)-N-methylacetamides, a novel class of potent and selective monoamine oxidase inhibitors (2013), J. Med. Chem., 56, 2651-2664.
[Sun 2013] Sun, Y.; Chen, J.; Chen, X.; Huang, L.; Li, X. Inhibition of cholinesterase and monoamine oxidase-B activity by tacrine-homoisoflavonoid hybrids (2013), Bioorg. Med. Chem., 21, 7406-7417 .
[Chirkova 2018] Chirkova, Z.; Kabanova, M.; Filimonov, S.; Abramov, I.; Petzer, A.; Engelbrecht, I.; Petzer, J.; Yu Suponitsky, K.; Veselovsky, A. An investigation of the monoamine oxidase inhibition properties of pyrrolo[3,4-f]indole-5,7-dione and indole-5,6-dicarbonitrile derivatives (2018), Drug Dev. Res., 79, 81-93 .